1-Nonanol (cpd10394) in ModelSEED biochemistry

formula C9H20O, charge 0, mass 144.0; SMILES CCCCCCCCCO; InChIKey ZWRUINPWMLAQRD-UHFFFAOYSA-N

Synonyms: 1-Hydroxynonane; N-nonanol; N-nonyl-alcohol; NONAN-1-OL; Nonylalkohol; Pelargonalkohol; n-Nonyl alcohol; n-nonanol

KEGG C14696; MetaCyc CPD-23437; ChEBI 35986

Consumed in:
- Palmitoyl-CoA + 1-Nonanol <=> CoA + nonyl hexadecanoate (rxn51856)
- NADP + 1-Nonanol <=> NADPH + H+ + nonanal (rxn54458)